MNXR178707: TRANS-RXNAVI-26433.ce.brachyexp.4-AMINO-4-DEOXY-L-ARABINOSE_4-AMINO-4-DEOXY-L-ARABINOSE

Reaction: 4-amino-4-deoxy-beta-L-arabinopyranose [side 1] = 4-amino-4-deoxy-beta-L-arabinopyranose [side 2]
Mass and charge balanced. Transport between compartments.
Compounds:
- 4-amino-4-deoxy-beta-L-arabinopyranose (MNXM735040; chebi:46993), C5H11NO4, charge 0, SMILES N[C@H]1CO[C@H](O)[C@H](O)[C@H]1O

The same reaction in each source database:
- ModelSEED rxn29370 (TRANS-RXNAVI-26433.ce.brachyexp.4-AMINO-4-DEOXY-L-ARABINOSE_4-AMINO-4-DEOXY-L-ARABINOSE): 4-amino-4-deoxy-L-arabinose [outside] = 4-amino-4-deoxy-L-arabinose [inside]
